Relations between molecules in a Homo sapiens pathway from PathBank.
Pathway Commons derived these pairs by rule from the database's reactions. Any PMIDs belong to those reactions, and may not test the pair.

AGPAT1 catalyses a step that precedes the step catalysed by LIPC, PLPP1, PLPP2.
ALDH3A1 catalyses a step that precedes the step catalysed by GLYCTK [PMID 4561013, 6884990, 12810727, 12815048].
GLYCTK catalyses a step that precedes the step catalysed by ALDH3A1 [PMID 220505, 5671058, 11579996, 11946484].
Each of GPAM, LIPC catalyses a step that precedes the step catalysed by AGPAT1.
GPD2 catalyses a step that precedes the step catalysed by GPAM.
LPL catalyses a step that precedes the step catalysed by LIPC.
water is consumed under control of LPL, PLPP1.
palmitoyl-CoA is consumed under control of AGPAT1, GPAM.
1-palmitoyl-sn-glycerol 3-phosphate is consumed under control of AGPAT1.
sn-glycerol 3-phosphate is consumed under control of GPAM, GPD1.
dihydroxyacetone phosphate is consumed under control of GPD1, GPD2.
1,4-benzoquinone is consumed under control of GPD2.
3-phosphoglyceric acid is consumed under control of GLYCTK.
alditol is consumed under control of AKR1B1.
DG(16:0/16:0/0:0) is consumed under control of AGPAT1, LIPC.
D-glyceric acid is consumed under control of ALDH3A1, GLYCTK.
glyceraldehyde is consumed under control of AKR1B1, ALDH3A1.
1,2-dihexadecanoyl-sn-glycerol-3-phosphate is consumed under control of PLPP1 [PMID 8498538]; PLPP2.
2-palmitoylglycerol is consumed under control of LIPC.
tripalmitin is consumed under control of LIPC, LPL.
water is used to produce DG(16:0/16:0/0:0), hexadecanoic acid, phosphate(3-).
ATP is used to produce 1,2-dihexadecanoyl-sn-glycerol-3-phosphate, ADP.
palmitoyl-CoA is used to produce 1,2-dihexadecanoyl-sn-glycerol-3-phosphate, 1-palmitoyl-sn-glycerol 3-phosphate, Coenzyme A, tripalmitin.
1-palmitoyl-sn-glycerol 3-phosphate is used to produce 1,2-dihexadecanoyl-sn-glycerol-3-phosphate, Coenzyme A.
sn-glycerol 3-phosphate is used to produce 1-palmitoyl-sn-glycerol 3-phosphate, Coenzyme A, dihydroxyacetone phosphate.
Each of dihydroxyacetone phosphate, 1,4-benzoquinone is used to produce hydroquinone, sn-glycerol 3-phosphate.
3-phosphoglyceric acid is used to produce D-glyceric acid.
alditol is used to produce glyceraldehyde, sn-glycerol 3-phosphate.
DG(16:0/16:0/0:0) is used to produce 1,2-dihexadecanoyl-sn-glycerol-3-phosphate, 2-palmitoylglycerol, ADP, Coenzyme A, hexadecanoic acid, tripalmitin.
D-glyceric acid is used to produce 3-phosphoglyceric acid, ATP, glyceraldehyde.
glyceraldehyde is used to produce D-glyceric acid, alditol.
1,2-dihexadecanoyl-sn-glycerol-3-phosphate is used to produce DG(16:0/16:0/0:0), phosphate(3-).
2-palmitoylglycerol is used to produce alditol, hexadecanoic acid.
tripalmitin is used to produce DG(16:0/16:0/0:0), hexadecanoic acid.
AGPAT1 controls production of 1,2-dihexadecanoyl-sn-glycerol-3-phosphate, Coenzyme A, tripalmitin.
AKR1B1 controls production of alditol, glyceraldehyde.
ALDH3A1 controls production of D-glyceric acid, glyceraldehyde.
GLYCTK controls production of 3-phosphoglyceric acid, D-glyceric acid.
GPAM controls production of 1-palmitoyl-sn-glycerol 3-phosphate, Coenzyme A.
GPD1 controls production of dihydroxyacetone phosphate, sn-glycerol 3-phosphate.
GPD2 controls production of hydroquinone, sn-glycerol 3-phosphate.
LIPC controls production of 2-palmitoylglycerol, DG(16:0/16:0/0:0), alditol, hexadecanoic acid.
LPL controls production of DG(16:0/16:0/0:0), hexadecanoic acid.
PLPP1 controls production of DG(16:0/16:0/0:0), phosphate(3-).
PLPP2 controls production of DG(16:0/16:0/0:0).
water reacts with 1,2-dihexadecanoyl-sn-glycerol-3-phosphate, tripalmitin.
ATP reacts with DG(16:0/16:0/0:0).
palmitoyl-CoA reacts with 1-palmitoyl-sn-glycerol 3-phosphate, DG(16:0/16:0/0:0), sn-glycerol 3-phosphate.
dihydroxyacetone phosphate reacts with 1,4-benzoquinone.
ADP reacts with D-glyceric acid.

Genes (11): AGPAT1, AKR1B1, ALDH3A1, GLYCTK, GPAM, GPD1, GPD2, LIPC, LPL, PLPP1, PLPP2
Small molecules (20): 1,2-dihexadecanoyl-sn-glycerol-3-phosphate; 1,4-benzoquinone; 1-palmitoyl-sn-glycerol 3-phosphate; 2-palmitoylglycerol; 3-phosphoglyceric acid; ADP; ATP; Coenzyme A; D-glyceric acid; DG(16:0/16:0/0:0); alditol; dihydroxyacetone phosphate; glyceraldehyde; hexadecanoic acid; hydroquinone; palmitoyl-CoA; phosphate(3-); sn-glycerol 3-phosphate; tripalmitin; water

Pathway: Glycerolipid Metabolism